SAP18: pathway-derived functional interactions
Reactome functional interaction network. Organism: Homo sapiens.

SAP18 acts on [activation] GLI3.
SAP18 acts on [catalysis, same complex, shared input] AQR, BCAS2, BUD31, C9ORF78, CACTIN, CASC3, CCDC12, CDC5L, CRNKL1, CTNNBL1, CWC15, CWC22, CWC25, CWC27, DDX41, DHX16, DHX35, DHX38, DHX8, EIF4A3, FAM32A, FAM50A, GPATCH1, GPKOW, HSPA8, ISY1, LENG1, MAGOH, MAGOHB, NKAP, NSRP1, PLRG1, PPIE, PPIG, PPIL1, PPIL2, PPIL3, PPIL4, PPWD1, PRCC, PRKRIP1, PRPF18, PRPF19, RBM22, RBM8A, RNF113A, SDE2, SLU7, SNW1, STEEP1, SYF2, UPF3B, WDR70, XAB2, YJU2, ZNF830.
SAP18 acts on [catalysis, shared input] CWF19L2, GCFC2, TFIP11.
SAP18 acts on [catalysis] H3-3A, H3C1, H3C15, H4C1.
SAP18 acts on and is acted on by [catalysis, same complex, shared input] DHX15, PQBP1, WBP11.
SAP18 inhibits (-) [inhibition, same complex, shared input] SMAD2, SMAD4.
SAP18 inhibits (-) [inhibition] GLI1, SMAD3.
SAP18 inhibits (-) and is acted on by [activation, inhibition] ARRB2, CITED1, CREBBP, EP300, SMO.
SAP18 is acted on by [catalysis, same complex, shared input] ALYREF, CDC40, CHERP, DDX23, DDX39B, DDX42, DDX46, DDX5, DHX9, EFTUD2, FUS, GTF2F1, GTF2F2, HNRNPA1, HNRNPA2B1, HNRNPA3, HNRNPC, HNRNPD, HNRNPF, HNRNPH1, HNRNPH2, HNRNPK, HNRNPL, HNRNPM, HNRNPR, HNRNPU, IK, MTREX, NCBP1, NCBP2, PCBP1, PCBP2, PHF5A, POLR2A, POLR2B, POLR2C, POLR2D, POLR2E, POLR2F, POLR2G, POLR2H, POLR2I, POLR2J, POLR2K, POLR2L, PRPF6, PRPF8, PTBP1, PUF60, RBM10, RBM17, RBMX, SF3A1, SF3A2, SF3A3, SF3B1, SF3B2, SF3B3, SF3B4, SF3B5, SF3B6, SMNDC1, SMU1, SNRNP200, SNRNP40, SNRPA1, SNRPB, SNRPB2, SNRPD1, SNRPD2, SNRPD3, SNRPE, SNRPF, SNRPG, SNRPN, SRRM1, SRRM2, SRRT, SRSF1, SRSF10, SRSF11, SRSF12, SRSF2, SRSF3, SRSF4, SRSF5, SRSF6, SRSF7, SRSF8, SRSF9, TCERG1, TRA2B, TXNL4A, U2AF1, U2AF1L4, U2AF2, U2SURP, YBX1.
SAP18 is acted on by [catalysis, shared input] LSM2, LSM3, LSM4, LSM5, LSM6, LSM7, LSM8, PPIH, PRP4K, PRPF3, PRPF31, PRPF4, PRPF40A, RBM25, RBM39, RBM42, RBM5, SART1, SNRNP27, SNRNP70, SNRPA, SNRPC, SNU13, USP39.
SAP18 is functionally linked, without direction, to [same complex, same reaction, shared input] HDAC1, HDAC2, RBBP4, RBBP7, SAP30.
SAP18 is functionally linked, without direction, to [same complex, same reaction] ARID4A, ARID4B, BRMS1, SAP30L, SUDS3.
SAP18 is functionally linked, without direction, to [same complex, shared input] BAZ2A, BUD13, DNMT1, DNMT3B, MAX, MFAP1, MXD1, NCOR1, PRPF38A, RBMX2, SIN3A, SIN3B, SMARCA5, SNIP1, SUFU, UBE3A, UBL5, WBP4, ZMAT2.
SAP18 is functionally linked, without direction, to [same complex] ACIN1, CTBP1, MECP2, PNN, RNPS1, SAP130, SAP30BP, SKI, SKIL, TGIF1, ZNFX1.
SAP18 is functionally linked, without direction, to [same reaction] CHD3, CHD4, HMG20B, KDM1A, MBD3, MTA1, MTA2, MTA3, PHF21A, RCOR1, REST.
SAP18 is functionally linked, without direction, to [shared input] TTF1.